Activation, PTGS-1 (Prostaglandin-endoperoxide synthase 1) leads to Increase, bicarbonate
Key event relationship 1483, AOP-Wiki
Upstream event: Activation, PTGS-1 (Prostaglandin-endoperoxide synthase 1)
Downstream event: Increase, bicarbonate

Part of:
- Gastric ulcer formation (AOP 217)